Relations of Homo sapiens OR5D13 in Comparative Toxicogenomics Database, through Pathway Commons

OR5D13 is affected by 2-palmitoylglycerol [PMID 37199045]; benzo[a]pyrene [PMID 27901495]; paracetamol [PMID 26690555].